MNXR164552: reaction in the MetaNetX namespace

Reaction: Fe(3+) + diglucosyl-enterobactin = 6 H(+) + Fe(III)-di(C-5-deoxy-beta-D-glucosyl)-enterobactin
Mass and charge balanced.

The same reaction in each source database:
- MetaCyc RXN-20020: salmochelin S4 + Fe3+ => iron(III)-[diglucosyl-enterobactin] complex + 6 H+
